Disease: Optic atrophy
KEGG disease H01020
Category: Nervous system disease

Hereditary optic atrophy (OPA) is a group of neurodegenerative disorders characterized by a sudden or gradual loss of retinal ganglion cells function. OPA results from degeneration of the retinal ganglion cells whose axons form the optic nerve. Symptoms include a variable association of decreased visual acuity, visual field defects, and color vision abnormalities. All nonsyndromic OPAs characterized to date result from defects in genes encoding mitochondria-related proteins. The most frequent forms of nonsyndromic OPA are autosomal dominant OPA1-linked OPA (OPA1) and mitochondrial DNA-linked, maternally inherited Leber hereditary optic neuropathy (LHON). By contrast, autosomal recessive forms of optic atrophies (arOAs) are less frequent, and most cases are syndromic (e.g., OPA3 and OPA7). Isolated or nonsyndromic arOAs are believed to be extremely rare.

[Genes]
* (OPA1) OPA1 (OPA1 mitochondrial dynamin like GTPase)
* (OPA3) OPA3 (outer mitochondrial membrane lipid metabolism regulator OPA3)
* (OPA5) DNM1L (dynamin 1 like)
* (OPA7) TMEM126A (transmembrane protein 126A)
* (OPA9) ACO2 (aconitase 2)
* (OPA10) RTN4IP1 (reticulon 4 interacting protein 1)
* (OPA11) YME1L1 (YME1 like 1 ATPase)
* (OPA12) AFG3L2 (AFG3 like matrix AAA peptidase subunit 2)
* (OPA13) SSBP1 (single stranded DNA binding protein 1)
* (OPA14) MIEF1 (mitochondrial elongation factor 1)
* (OPA15) MCAT (malonyl-CoA-acyl carrier protein transacylase)
* (OPA16) MECR (mitochondrial trans-2-enoyl-CoA reductase)

[Pathways]
* Mitophagy - animal (hsa04137)

[Networks]
* Mitophagy (nt06536)

[Subgroups]
* Leber hereditary optic neuropathy and dystonia

[Classification]
* Human diseases in ICD-11 classification > 09 Diseases of the visual system > Disorders of the visual pathways or centres > 9C40  Disorder of the optic nerve
* Pathway-based classification of diseases > Cellular process > nt06536  Mitophagy

[Cross-references]
* ICD-11: 9C40.B0
* MeSH: D029241
* OMIM: 165500 125250 165300 610708 612989 616289 616732 617302 618977 165510 620550 620583 620629

[References]
* Yu-Wai-Man P et al. Mitochondrial optic neuropathies - disease mechanisms and therapeutic strategies. Prog Retin Eye Res 30:81-114 (2011) doi:10.1016/j.preteyeres.2010.11.002
* Carelli V et al. Retinal ganglion cell neurodegeneration in mitochondrial inherited disorders. Biochim Biophys Acta 1787:518-28 (2009) doi:10.1016/j.bbabio.2009.02.024
* Delettre C et al. Nuclear gene OPA1, encoding a mitochondrial dynamin-related protein, is mutated in dominant optic atrophy. Nat Genet 26:207-10 (2000) PMID:11017079 [OPA1]
* Zeviani M. OPA1 mutations and mitochondrial DNA damage: keeping the magic circle in shape. Brain 131:314-7 (2008) PMID:18222990 [OPA1 plus syndrome]
* Reynier P et al. OPA3 gene mutations responsible for autosomal dominant optic atrophy and cataract. J Med Genet 41:e110 (2004) PMID:15342707 [OPA3]
* Gerber S et al. Mutations in DNM1L, as in OPA1, result in dominant optic atrophy despite opposite effects on mitochondrial fusion and fission. Brain 140:2586-2596 (2017) PMID:28969390 [OPA5]
* Hanein S et al. TMEM126A, encoding a mitochondrial protein, is mutated in autosomal-recessive nonsyndromic optic atrophy. Am J Hum Genet 84:493-8 (2009) PMID:19327736 [OPA7]
* Metodiev MD et al. Mutations in the tricarboxylic acid cycle enzyme, aconitase 2, cause either isolated or syndromic optic neuropathy with encephalopathy and cerebellar atrophy. J Med Genet 51:834-8 (2014) PMID:25351951 [OPA9]
* Angebault C et al. Recessive Mutations in RTN4IP1 Cause Isolated and Syndromic Optic Neuropathies. Am J Hum Genet 97:754-60 (2015) PMID:26593267 [OPA10]
* Hartmann B et al. Homozygous YME1L1 mutation causes mitochondriopathy with optic atrophy and mitochondrial network fragmentation. Elife 5:e16078 (2016) PMID:27495975 [OPA11]
* Caporali L et al. ATPase Domain AFG3L2 Mutations Alter OPA1 Processing and Cause Optic Neuropathy. Ann Neurol 88:18-32 (2020) PMID:32219868 [OPA12]
* Del Dotto V et al. SSBP1 mutations cause mtDNA depletion underlying a complex optic atrophy disorder. J Clin Invest 130:108-125 (2020) PMID:31550240 [OPA13]
* Charif M et al. Dominant mutations in MIEF1 affect mitochondrial dynamics and cause a singular late onset optic neuropathy. Mol Neurodegener 16:12 (2021) PMID:33632269 [OPA14]
* Li H et al. Novel mutations in malonyl-CoA-acyl carrier protein transacylase provoke autosomal recessive optic neuropathy. Hum Mol Genet 29:444-458 (2020) PMID:31915829 [OPA15]
* Fiorini C et al. Recessive MECR pathogenic variants cause an LHON-like optic neuropathy. J Med Genet 61:93-101 (2023) PMID:37734847 [OPA16]
